chorismatase
KEGG ortholog K18239
Symbol: fkbO, rapK
EC: 3.3.2.13

[Reactions catalysed]
* Chorismate + H2O <=> (4R,5R)-4,5-Dihydroxycyclohexa-1(6),2-diene-1-carboxylate + Pyruvate (R10583)

[Pathways]
* Phenylalanine, tyrosine and tryptophan biosynthesis (map00400)

[Functional classification]
* Enzymes > 3. Hydrolases > 3.3  Acting on ether bonds > 3.3.2  Ether hydrolases > 3.3.2.13  chorismatase

[References]
* Molnar I et al. Organisation of the biosynthetic gene cluster for rapamycin in Streptomyces hygroscopicus: analysis of genes flanking the polyketide synthase. Gene 169:1-7 (1996) PMID:8635730
* Juneja P et al. Mechanistic implications for the chorismatase FkbO based on the crystal structure. J Mol Biol 426:105-15 (2014) doi:10.1016/j.jmb.2013.09.006
